Drd2
Organism: Mus musculus
Protein name: Dopamine receptor D2

Receptors in cell-cell communication lists:
- Gnai2 (Guanine nucleotide-binding protein G(i) subunit alpha-2): listed by Baccin 2020, OmniPath ligrecextra; most lists have ligand and receptor the other way round; membrane ligand; curators' verdict: not expressed; PMID 10978845